A KEGG ortholog group

## Reactions catalysed
- 3,5-Dichlorocatechol + Oxygen <=> 2,4-Dichloro-cis,cis-muconate (R05407)
- 3,6-Dichlorocatechol + Oxygen <=> 2,5-Dichloro-cis,cis-muconate (R05409)
- 3,4,6-Trichlorocatechol + Oxygen <=> 2,3,5-Trichloro-cis,cis-muconate (R06833)
- 3-Chlorocatechol + Oxygen <=> 2-Chloro-cis,cis-muconate (R06839)

## Pathways
- Chlorocyclohexane and chlorobenzene degradation (map00361)
- Metabolic pathways (map01100)
- Microbial metabolism in diverse environments (map01120)

This ortholog is chlorocatechol 1,2-dioxygenase.
KEGG ortholog K15253
Symbol: tcbC, tfdC
EC: 1.13.11.-

## Cross-references
- GO: 0018575

## References
- van der Meer JR et al. Sequence analysis of the Pseudomonas sp. strain P51 tcb gene cluster, which encodes metabolism of chlorinated catechols: evidence for specialization of catechol 1,2-dioxygenases for chlorinated substrates. J Bacteriol 173:2425-34 (1991) PMID:2013566
